Participants:
- 3-methylcatechol: CHEBI:18404; formula C7H8O2, charge 0; SMILES Cc1cccc(O)c1O
- O2 [dioxygen]: CHEBI:15379; formula O2, charge 0; SMILES O=O
- (2Z,4Z)-2-methylmuconate [2-methyl-cis,cis-muconate]: CHEBI:231624; formula C7H6O4, charge -2; SMILES C/C(=C/C=C\C(=O)[O-])C(=O)[O-]
- 2 x H(+) [hydron]: CHEBI:15378; formula H, charge 1; SMILES [H+]
Reaction SMILES (left to right): CC1=C(O)C(O)=CC=C1.O=O>>C/C(=C/C=C\C(=O)[O-])C(=O)[O-].[H+].[H+]
Status: approved, chemically balanced.

These participants make up RHEA:80631: 3-methylcatechol + O2 = (2Z,4Z)-2-methylmuconate + 2 H(+)
Comment: Published in: Pieper, D.H., Reineke, W., Engesser, KH. et al. Metabolism of 2,4-dichlorophenoxyacetic acid, 4-chloro-2-methylphenoxyacetic acid and 2-methylphenoxyacetic acid by Alcaligenes eutrophus JMP 134. Arch. Microbiol. 150, 95–102 (1988). DOI:10.1007/BF00409724
